PGM2L1: innate immunity interactions
Curated in InnateDB. Organism: Homo sapiens.

- PGM2L1 interacts with BCL6 (physical association; PGM2L1 dna). chromatin immunoprecipitation assay, germinal center B cell, tonsil, PMID 19965633